# gamma-Carotene <=> Deoxymyxol
KEGG reaction R07552

## Equation
gamma-Carotene <=> Deoxymyxol

## Compounds
  gamma-Carotene (C05435, C40H56)
  Deoxymyxol (C15933, C40H56O2)

## Substrate-product pairs
  gamma-Carotene / Deoxymyxol (RC01968)

## Comment
  see R07852
  multi-step reaction
  1',2'-hydratase(crtC-like)
  3',4'-desaturase(crtD-like)
  2'-hydroxylase(crtR-or crtZ-like)
  incomplete reaction
